cytoskeleton
Organism: Homo sapiens
Source: Wang, function

Members (8):
CTNND1, DSP, EPPK1, HIP1, KRT19, MCF2, PLEC, PTPN13